Caffeine in neurons
Organism: Homo sapiens. WikiPathways WP5602.
Classified as: caffeine metabolic pathway; caffeine drug pathway; central nervous system neuron; neuron

Caffeine acts as a competitive antagonist at adenosine receptors -- particularly the A₁ and A₂A subtypes -- thereby promoting wakefulness and modifying the activity of key neurotransmitters, including dopamine, epinephrine, norepinephrine, and serotonin, within the central nervous system.  Inspired by Figure 1 in Kumar and Lipshultz, 2019.

Interactions (the order is not curated; it follows the arrows of the diagram):
1. Adenosine binds (ADRA1A, ADRA1B, ADRA1D)
2. (ADRA1A, ADRA1B, ADRA1D) stimulates Sleep
3. (ADRA1A, ADRA1B, ADRA1D) -| (Arousal, GABA, Neurotransmitter release, Signal transmission)
4. Caffeine binds (ADRA1A, ADRA1B, ADRA1D)
5. (ADRA1A, ADRA1B, ADRA1D) -| Sleep
6. (ADRA1A, ADRA1B, ADRA1D) stimulates (Arousal, GABA, Neurotransmitter release, Signal transmission)
7. Adenosine binds ADORA2A
8. ADORA2A stimulates Sleep
9. ADORA2A -| (Arousal, GABA, Neurotransmitter release, Signal transmission)
10. Caffeine binds ADORA2A
11. ADORA2A -| Sleep
12. ADORA2A stimulates (Arousal, GABA, Neurotransmitter release, Signal transmission)
13. Add caffeine -> Add caffeine

Also drawn, without a connecting line: NT [vesicle]; NT

Genes and proteins (4): ADRA1A, ADRA1B, ADRA1D, ADORA2A

Metabolites: NT, GABA, Adenosine, Caffeine

Linked pathways: Blood vessels; Neurons; Myocytes
Diagram labels: Mechanism of action of caffeine on:; Presynaptic neuron; A2A; Postsynaptic neuron
Notes on components:
- ADRA1A: "A1" in source
- ADRA1B: "A1" in source
- ADRA1D: "A1" in source
- ADORA2A: "A3" in source
References:
- Kumar VHS et al. (2019) Caffeine and Clinical Outcomes in Premature Neonates. Children (Basel). PMID 31653108